# stringent starvation protein A
KEGG ortholog K03599
Symbol: sspA, mglA

## Functional classification
KEGG Orthology (KO) > Brite Hierarchies > Protein families: genetic information processing > Transcription machinery
KEGG Orthology (KO) > Brite Hierarchies > Protein families: signaling and cellular processes > Transporters
Transcription machinery > Prokaryotic type > Bacterial type > Other transcription-related factors > RNA polymerase-associated proteins
Transporters > Other transporters > Pores ion channels

## Genes in model organisms
Escherichia coli K-12 MG1655: sspA
Pseudomonas aeruginosa PAO1: sspA

## Cross-references
COG: COG0625
TC: 1.A.12.3.1

## References
Andrykovitch M et al. Characterization of four orthologs of stringent starvation protein A. Acta Crystallogr D Biol Crystallogr 59:881-6 (2003) doi:10.1107/S0907444903005699
